Drug: Freeze-dried botulisum antitoxin, type E
KEGG drug D11173

Efficacy:
Antitoxin

Classification:
Therapeutic category of drugs in Japan > 6  Agents against pathologic organisms and parasites > 63  Biological preparations > 633  Antitoxins, anti-leptospiral sera > 6331  Antitoxins

Comment:
Therapeutic category: 6331
Product: D11173<JP>

Cross-references:
PubChem: 376219097
